Automatic matches of the figure's words to Homo sapiens gene names (unchecked): MAPK3, MAPK1, TLR9

Caption: Diagram demonstrating the hypothesis that during pregnancy placenta-derived mitochondrial DNA, through TLR9 activation, increases vascular reactivity to constrictor stimuli via an ERK1/2-dependent signaling pathway and potentiates the release of pro-inflammatory cytokines, contributing to preeclampsia-like symptoms (i.e., maternal hypertension and intrauterine growth restriction).
Paper: Toll-like receptor 9 activation: a novel mechanism linking placenta-derived mitochondrial DNA and vascular dysfunction in preeclampsia. Styliani Goulopoulou, et al. Clin Sci (Lond). ;123(7):429-435. PMC4004352, F3
Pathway figure: Toll-like receptor 9 activation: a novel mechanism linking placenta-derived mitochondrial DNA and vascular dysfunction in preeclampsia
